Reaction: adenosine 3',5'-bisphosphate (MNXM1103458) + H(+) (MNXM1) + a 6-sulfo-alpha-D-glucosyl-1,6-alpha-D-glucosyl-1,6-alpha-D-glucosyl-1,3-1-O-alkyl-2-O-acylglycerol (MNXM737297) = 3'-phosphoadenylyl sulfate (MNXM1104555) + an alpha-D-glucosyl-1,6-alpha-D-glucosyl-1,6-alpha-D-glucosyl-1,3-1-O-alkyl-2-O-acylglycerol (MNXM729930)
Mass and charge balanced.

The same reaction in each source database:
- MetaCyc: 3'-phosphoadenylyl-sulfate + an alpha-D-glucosyl-1,6-alpha-D-glucosyl-1,6-alpha-D-glucosyl-1,3-1-O-alkyl-2-O-acylglycerol => adenosine 3',5'-bisphosphate + a 6-sulfo-alpha-D-glucosyl-1,6-alpha-D-glucosyl-1,6-alpha-D-glucosyl-1,3-1-O-alkyl-2-O-acylglycerol + H+

Names: triglucosylalkylacylglycerol sulfotransferase
EC numbers: 2.8.2.19 (triglucosylalkylacylglycerol sulfotransferase)
Source identifiers: MetaCyc 2.8.2.19-RXN
MetaNetX MNXR148863
